# P48830
Organism: Homo sapiens

Complexes listed under this subunit:
- ZP3-MFGE8 protein: ZP3, MFGE8 [CORUM; PMID 26897631]
- ZP3-SPACA3 complex: SPACA3, ZP3 [CORUM; PMID 26897631]